Equation: 2,3-dihydrobiochanin A + NADP(+) = biochanin A + NADPH + 2 H(+)
Left side:
- 2,3-dihydrobiochanin A: CHEBI:15712; formula C16H14O5, charge 0; SMILES COc1ccc(C2COc3cc(O)cc(O)c3C2=O)cc1
- NADP(+) [NADP(3−)]: CHEBI:58349; formula C21H25N7O17P3, charge -3; SMILES NC(=O)c1ccc[n+]([C@@H]2O[C@H](COP(=O)([O-])OP(=O)([O-])OC[C@H]3O[C@@H](n4cnc5c(N)ncnc54)[C@H](OP(=O)([O-])[O-])[C@@H]3O)[C@@H](O)[C@H]2O)c1
Right side:
- biochanin A [biochanin A(1−)]: CHEBI:58194; formula C16H11O5, charge -1; SMILES COc1ccc(-c2coc3cc([O-])cc(O)c3c2=O)cc1
- NADPH [NADPH(4−)]: CHEBI:57783; formula C21H26N7O17P3, charge -4; SMILES NC(=O)C1=CN([C@@H]2O[C@H](COP(=O)([O-])OP(=O)([O-])OC[C@H]3O[C@@H](n4cnc5c(N)ncnc54)[C@H](OP(=O)([O-])[O-])[C@@H]3O)[C@@H](O)[C@H]2O)C=CC1
- 2 x H(+) [hydron]: CHEBI:15378; formula H, charge 1; SMILES [H+]
Reaction SMILES (left to right): COC1=CC=C(C2COC3=C(C2=O)C(O)=CC(O)=C3)C=C1.NC(=O)C1=CC=C[N+]([C@@H]2O[C@H](COP(=O)([O-])OP(=O)([O-])OC[C@H]3O[C@@H](N4C=NC5=C4N=CN=C5N)[C@H](OP(=O)([O-])[O-])[C@@H]3O)[C@@H](O)[C@H]2O)=C1>>COC1=CC=C(C2=COC3=C(C2=O)C(O)=CC([O-])=C3)C=C1.NC(=O)C1=CN([C@@H]2O[C@H](COP(=O)([O-])OP(=O)([O-])OC[C@H]3O[C@@H](N4C=NC5=C4N=CN=C5N)[C@H](OP(=O)([O-])[O-])[C@@H]3O)[C@@H](O)[C@H]2O)C=CC1.[H+].[H+]
Status: approved, chemically balanced.

Enzyme classification: EC 1.3.1.46, biochanin-A reductase
Gene Ontology function: GO:0047706 biochanin-A reductase activity
Cross-references: MetaCyc BIOCHANIN-A-REDUCTASE-RXN; KEGG R02954
Comment: Published in: Tiemann, K., Hinderer, W. and Barz, W. Isolation of NADPH:isoflavone oxidoreductase, a new enzyme of pterocarpan biosynthesis in cell suspensions of Cicer arietinum. FEBS Lett. 213 (1987) 324–328.
Rhea entry RHEA:12817.
